# The Progesterone Receptor Membrane-associated Component 2 (PGRMC2) Family (TC 9.B.433)

Transporter Classification Database family. Class 9: Incompletely Characterized Transport Systems; subclass 9.B: Putative transport proteins.

The Progesterone Receptor Membrane-associated Component (PGRMC) Family PGRMC2 is required for the maintenance of uterine histoarchitecture and normal female reproductive lifespan. It may serve as a universal non-classical progesterone receptor in the uterus. An intracellular heme chaperone is required for delivery of labile, or signaling heme to the nucleus. It plays a role in adipocyte function and systemic glucose homeostasis (Parker et al. 2017). It forms a complex with the dopamine transporter (TC# 2.A.22.1.3). Progesterone receptor membrane component 1 facilitates Ca2+ signal amplification between endosomes and the endoplasmic reticulum (Gunaratne et al. 2023).